# DNA-binding protein inhibitor ID3
KEGG ortholog K17694
Symbol: ID3

Pathways:
TGF-beta signaling pathway (map04350)
Signaling pathways regulating pluripotency of stem cells (map04550)

Functional classification:
KEGG Orthology (KO) > Brite Hierarchies > Protein families: genetic information processing > Transcription factors
Transcription factors > Eukaryotic type > Basic helix-loop-helix (bHLH) > HLH domain only

Genes in model organisms:
Homo sapiens (human): ID3
Mus musculus (house mouse): Id3
Rattus norvegicus (rat): Id3
Danio rerio (zebrafish): id3

References:
Zhang H et al. Id gene activity during Xenopus embryogenesis. Mech Dev 50:119-30 (1995) PMID:7619724
Ruzinova MB and Benezra R. Id proteins in development, cell cycle and cancer. Trends Cell Biol 13:410-8 (2003) doi:10.1016/S0962-8924(03)00147-8
